BMAL1+CLOCK
Organism: Homo sapiens
Identifier: complex of O00327_O15516

Regulation collected from pathway and interaction resources:
1. CRY1 (Cryptochrome-1) inhibits BMAL1+CLOCK [SIGNOR; PMID 20817722]
2. CRY2 (Cryptochrome-2) inhibits BMAL1+CLOCK [SIGNOR; PMID 20817722]
3. MTA1 (Metastasis-associated protein MTA1) activates BMAL1+CLOCK [SIGNOR; PMID 24089055]
4. PER1 (Period circadian protein homolog 1) inhibits BMAL1+CLOCK [SIGNOR; PMID 20817722]
5. PER2 (Period circadian protein homolog 2) inhibits BMAL1+CLOCK [SIGNOR; PMID 20817722]
6. SIRT1 (NAD-dependent protein deacetylase sirtuin-1) inhibits BMAL1+CLOCK [SIGNOR; PMID 19299583]
7. SIRT6 (NAD-dependent protein deacylase sirtuin-6) activates BMAL1+CLOCK [SIGNOR; PMID 25083875]

Intercellular roles and location: intracellular